PLA2G4A, phospholipase A2, group IVA (cytosolic, calcium-dependent) (Macaca mulatta)

Lipid-related gene in the LIPID MAPS Proteome Database (LMP014596). Gene ID 716635.

Map Location: chromosome:1